Pathway: UMP biosynthesis via de novo pathway
Organism: Staphylococcus aureus (strain Newman)

Class: Pyrimidine metabolism

Sub-pathway: (S)-dihydroorotate from bicarbonate
Step 1 of 3: Carbamoyl phosphate synthase large chain, gene carB (NWMN_1114), UniProt A6QGA4, EC 6.3.4.16, 6.3.5.5
  hydrogencarbonate + L-glutamine + 2 ATP + H2O = carbamoyl phosphate + L-glutamate + 2 ADP + phosphate + 2 H(+) [RHEA:18633]
  hydrogencarbonate + NH4(+) + 2 ATP = carbamoyl phosphate + 2 ADP + phosphate + 2 H(+) [RHEA:18029]
  Cofactors: Mg(2+), Mn(2+)
  Evidence for the pathway: by sequence model
Step 2 of 3: Aspartate carbamoyltransferase catalytic subunit, gene pyrB (NWMN_1111), UniProt A6QGA1, EC 2.1.3.2
  carbamoyl phosphate + L-aspartate = N-carbamoyl-L-aspartate + phosphate + H(+) [RHEA:20013]
  Evidence for the pathway: by sequence model

Sub-pathway: UMP from orotate
Step 2 of 2: Orotidine 5'-phosphate decarboxylase, gene pyrF (NWMN_1115), UniProt A6QGA5, EC 4.1.1.23
  orotidine 5'-phosphate + H(+) = UMP + CO2 [RHEA:11596]
  Evidence for the pathway: by sequence model
